PENK: pathway-derived functional interactions
Reactome functional interaction network. Organism: Homo sapiens.

- PENK acts on and is acted on by [activation, catalysis, same complex, shared input] FAM20C.
- PENK is acted on by [activation] FAM20A.
- PENK is acted on by [expression control] ATF2, ATF3, FOS, JUN, RAD21, REST, TFAP2A.
- PENK is functionally linked, without direction, to [same complex, shared input] GNAI1, GNAI2, GNAI3, GNAT3, GNB1, GNG2, OPRD1, OPRK1, OPRM1.
- PENK is inhibited by (-) [inhibition] GPSM1, GPSM3.